Organism: Homo sapiens
Source: Surfaceome, functional category of intercellular communication
Parent category: receptor

Members (33):
ADGRA1, ADGRA2, ADGRA3, ADGRB1, ADGRB2, ADGRB3, ADGRD1, ADGRD2, ADGRE1, ADGRE2, ADGRE3, ADGRE4P, ADGRE5, ADGRF1, ADGRF2P, ADGRF3, ADGRF4, ADGRF5, ADGRG1, ADGRG2, ADGRG3, ADGRG4, ADGRG5, ADGRG6, ADGRG7, ADGRL1, ADGRL2, ADGRL3, ADGRL4, ADGRV1, CELSR1, CELSR2, CELSR3

Category: adhesion